EPX (eosinophil peroxidase)
Signalling relations curated in SPIKE. Organism: Homo sapiens.

Interacts with: NCK1 [PMID 17474147]; PLCG1 [PMID 17474147]; PIK3R1 [PMID 17474147]